Reaction class: C1y-C5x:S1a+*-*+O5x:C1y+C1y-C1y+C1y
KEGG reaction class RC03447 (atom-type changes at the reaction centre, the different atoms and the matched atoms)

[Substrate-product pairs]
* dTDP-4-oxo-2,6-dideoxy-D-allose / dTDP-4-deoxy-4-thio-alpha-D-digitoxose

[Reactions]
* dTDP-4-oxo-2,6-dideoxy-D-allose <=> dTDP-4-deoxy-4-thio-alpha-D-digitoxose (R11470)

[Pathways]
* Polyketide sugar unit biosynthesis (rn00523)
* Biosynthesis of secondary metabolites (rn01110)

[Orthologs]
* C-S lyase (K21330)
